sphingosine and sphingosine-1-phosphate metabolism

Organism: Homo sapiens
Source: HumanCyc (Pathway Commons 12) PWY3DJ-11470

In this pathway, ceramide, the breakdown product of sphingomyelin, is metabolized by ceramidase to generate sphingosine, which has been shown to be produced during the early stages of apoptosis; sphingosine itself is capable of inducing apoptosis when added exogenously to many cell types (PMID 12531549). sphingosine phosphorylation produces cpd3dj-11366 (S1P), a sphingolipid that regulates cell migration, survival, differentiation, angiogenesis, and development. S1P has been shown to activate an extracellular signaling pathway mediated through a family of specific G protein-coupled receptors. However, evidence indicates that S1P also mediates effects through a receptor-independent mechanism by functioning as a second messenger within cells. Intracellular S1P levels are regulated primarily by three highly conserved enzymes: sphingosine kinase (SPHK), which catalyzes the phosphorylation of sphingosine-producing S1P, S1P phosphatase (S1PP), which reverses the former reaction, and S1P lyase (SPL), a PLP-dependent enzyme that catalyzes the essentially irreversible cleavage of S1P at the C2-3 carbon-carbon bond, yielding phosphoryl-ethanolamine and a long-chain aldehyde (PMID 15258913).
PMID: 15258913

Steps in order:

1. a ceramide + H2O → sphingosine + a carboxylate
Inputs: H2O + a ceramide
Outputs: a carboxylate + sphingosine
Compartment: cytosol
Catalysed by: AC (ASAH1) [lysosome] | Putative neutral ceramidase C [mitochondrion] | BCDase (ASAH2) | Alkaline ceramidase 2 (ACER2) | Alkaline ceramidase 1 (ACER1) (EC 3.5.1.23)
Where:
  a ceramide: any of a plant ceramide (I), N-acylsphingosine 1-phosphate, N-acylsphinganine, an alpha hydroxyphytoceramide, a plant ceramide 1-phosphate
  a carboxylate = carboxylic acid anion
Leads to: step 2

2. sphingosine + ATP → sphingosine-1-phosphate + ADP + H+
Inputs: ATP + sphingosine
Outputs: sphingosine-1-phosphate + H+ + ADP
Compartment: cytosol
Catalysed by: SK 2 (SPHK2) | SK 1 (SPHK1)
Leads to: step 4, step 3

3. sphingosine-1-phosphate + H2O → sphingosine + phosphate
Inputs: sphingosine-1-phosphate + H2O
Outputs: phosphate + sphingosine
Compartment: cytosol
Catalysed by: hSPP2 (SGPP2) | hSPP1 (SGPP1)
Leads to: step 2, step 4

4. sphingosine-1-phosphate → 2-trans-hexadecenal + phosphoryl-ethanolamine
Inputs: sphingosine-1-phosphate
Outputs: phosphoryl-ethanolamine + 2-trans-hexadecenal
Compartment: cytosol
Where:
  2-trans-hexadecenal = trans-hexadec-2-enal
Leads to: step 5

5. 2-trans-hexadecenal + NADPH + H+ → palmitaldehyde + NADP+
Inputs: NADPH + 2-trans-hexadecenal + H+
Outputs: NADP+ + palmitaldehyde
Compartment: cytosol
Catalysed by: PRG-1 (PTGR1) [cytoplasm] | PRG-1 (PTGR1) (EC 1.3.1.27)
Where:
  palmitaldehyde = hexadecanal

Members (10): ACER1, ACER2, ASAH1, ASAH2, P0C7U2, PTGR1, SGPP1, SGPP2, SPHK1, SPHK2